Reaction class: C1b-C1x:O2b+*-*+C1z:C2b-C1y; C2b-C1y:*-C1z:C1b+C2c-C1x+C1z; C2b-C1z:*+*-C1x+C1y:C1b+C2c-C1x+C1c; C2c-C1c:*-*:C1a+C1a+C2b-C1a+C1a+C1z; C2c-C1z:*-O1a:C1a+C1b+C2b-C1a+C1x+C1y
KEGG reaction class RC00635 (atom-type changes at the reaction centre, the different atoms and the matched atoms)

[Substrate-product pairs]
* Geranyl diphosphate / Sabinene hydrate

[Reactions]
* Geranyl diphosphate + H2O <=> Sabinene hydrate + Diphosphate (R02006)
